Reaction: 1-20:5(5Z,8Z,11Z,14Z,17Z)-2-lysophosphatidylethanolamine + Triacylglycerol (18:1(9Z)/16:1(9Z)/16:1(9Z)) = Phosphatidylethanolamine(20:5(5Z,8Z,11Z,14Z,17Z)/16:1(9Z)) + 1,2-Diacyl-sn-glycerol (1-(9Z)-octadecenoyl,2-(9Z)-hexadecenoyl, 18:1(9Z)/16:1(9Z))
Not balanced or not checked.
Compounds:
- 1-20:5(5Z,8Z,11Z,14Z,17Z)-2-lysophosphatidylethanolamine (MNXM1091657; biggM:1agpe205)
- Triacylglycerol (18:1(9Z)/16:1(9Z)/16:1(9Z)) (MNXM1094216; biggM:tag1819Z1619Z1619Z)
- Phosphatidylethanolamine(20:5(5Z,8Z,11Z,14Z,17Z)/16:1(9Z)) (MNXM1093901; biggM:pe205n31619Z)
- 1,2-Diacyl-sn-glycerol (1-(9Z)-octadecenoyl,2-(9Z)-hexadecenoyl, 18:1(9Z)/16:1(9Z)) (MNXM147343; biggM:12dgr1819Z1619Z)

The same reaction in each source database:
- BiGG: 1-20:5(5Z,8Z,11Z,14Z,17Z)-2-lysophosphatidylethanolamine + Triacylglycerol (18:1(9Z)/16:1(9Z)/16:1(9Z)) = 1,2-Diacyl-sn-glycerol (1-(9Z)-octadecenoyl,2-(9Z)-hexadecenoyl, 18:1(9Z)/16:1(9Z)) + Phosphatidylethanolamine(20:5(5Z,8Z,11Z,14Z,17Z)/16:1(9Z))

Names: Phospholipid: diacylglycerol acyltransferase (18:1(9Z)/16:1(9Z)/16:1(9Z))

Source identifiers: BiGG PLDAGAT_OLE_HDE_HDE_PE_14_c
MetaNetX MNXR161816
